# hsa-miR-130a-5p

Organism: Mus musculus
Source: miRTarBase
Content: experimentally tested microRNA to target interactions; genes are those of the organism named

Weak evidence from HITS-CLIP聽, PMID 24038734 (1):
Vav3
